# serine/threonine-protein kinase N2
KEGG ortholog K23691
Symbol: PKN2
EC: 2.7.11.13

Pathways:
- PI3K-Akt signaling pathway (map04151)
- NOD-like receptor signaling pathway (map04621)
- Yersinia infection (map05135)

Functional classification:
- KEGG Orthology (KO) > Brite Hierarchies > Protein families: metabolism > Protein kinases
- Enzymes > 2. Transferases > 2.7  Transferring phosphorus-containing groups > 2.7.11  Protein-serine/threonine kinases > 2.7.11.13  protein kinase C
- Protein kinases > Serine/threonine kinases: AGC group > PKN family

Genes in model organisms:
- Homo sapiens (human): PKN2
- Mus musculus (house mouse): Pkn2
- Drosophila melanogaster (fruit fly): Pkn
- Caenorhabditis elegans (nematode): pkn-1
- Rattus norvegicus (rat): Pkn2
- Danio rerio (zebrafish): pkn2b, pkn2a

References:
- Palmer RH et al. Identification of multiple, novel, protein kinase C-related gene products. FEBS Lett 356:5-8 (1994) PMID:7988719
